bafilomycin A1
Canis lupus familiaris, Comparative Toxicogenomics Database, MeSH C040929

Effects on cell and tissue processes:
- bafilomycin A1 inhibits the reaction [Chloroquine results in increased cytoplasmic vesicle], in Madin Darby Canine Kidney Cells (PMID 21156819)
- bafilomycin A1 inhibits the reaction [[Chloroquine results in increased cytoplasmic vesicle] which results in increased lamellar body], in Madin Darby Canine Kidney Cells (PMID 21156819)
- bafilomycin A1 inhibits the reaction [[Chloroquine results in increased cytoplasmic vesicle] which results in increased vesicle organization], in Madin Darby Canine Kidney Cells (PMID 21156819)
- [Chloroquine co-treated with bafilomycin A1] results in increased intracellular pH elevation, in Madin Darby Canine Kidney Cells, Cytoplasmic Vesicles (PMID 21156819)
- bafilomycin A1 affects xenobiotic transmembrane transport, in Madin Darby Canine Kidney Cells (PMID 21156819)
- [bafilomycin A1 affects xenobiotic transmembrane transport] which results in decreased import of Chloroquine, in Madin Darby Canine Kidney Cells (PMID 21156819)
